Junctional complex in the paracellular pathway of the BBB
Experimental Methods and Transport Models for Drug Delivery across the Blood-Brain Barrier. Bingmei M Fu. Curr Pharm Biotechnol. ;13(7):1346-1359. PMC5349708, Figure 2

Schematic of junctional complex in the paracellular pathway of the BBB. Modified from [, ].

Possible Homo sapiens genes, matched automatically to the figure's text: ACTA1, ACTG2, ACTA2, ACTG1, CDH5, ACTB, CTNNB1, TJP2, TJP1, ACTC1
